Caption: The metabolic pathways for biological hydrogen production by dark fermentation. The general substrate glucose is broken down to pyruvate through the glycolytic pathway. The fate of pyruvate differs depending on the corresponding microorganisms. The PFL pathway is employed by facultative anaerobes (shown on the right). The PFOR pathway is typical for strict anaerobes (shown on the left). Abbreviations for enzymes shown are: NFOR, NADH:ferredoxin oxidoreductase; HYD, ferredoxin-dependent hydrogenase; PFOR, pyruvate:ferredoxin oxidoreductase; ACK, acetate kinase; PTA, phosphotransacetylase; LDH, lactate dehydrogenase; PFL, formate lyase. FHL, formate:hydrogen lyase complex; AAD, aldehyde alcohol dehydrogenase; THL, thiolase; ADC, acetoacetate decarboxylase; HBD, β-hydroxybutyryl-CoA dehydrogenase; BCD, butyryl-CoA dehydrogenase; BUK, butyrate kinase
Paper: Debottlenecking the biological hydrogen production pathway of dark fermentation: insight into the impact of strain improvement. Yujin Cao, et al. Microb Cell Fact. 2022;21:166. PMC9389701, F2
Pathway figure: Debottlenecking the biological hydrogen production pathway of dark fermentation: insight into the impact of strain improvement
